Adenosylcobalamin biosynthesis in Geotalea daltonii (strain DSM 22248 / JCM 15807 / FRC-32) (Geobacter daltonii)

Class: Cofactor biosynthesis

Sub-pathway: cob(II)yrinate a,c-diamide from sirohydrochlorin (anaerobic route)
Step 6 of 10: Cobalt-precorrin-5B C(1)-methyltransferase, gene cbiD (Geob_0031), UniProt B9M7V0, EC 2.1.1.195
  Co-precorrin-5B + S-adenosyl-L-methionine = Co-precorrin-6A + S-adenosyl-L-homocysteine [RHEA:26285]
  Evidence for the pathway: by sequence model

Sub-pathway: adenosylcobalamin from cob(II)yrinate a,c-diamide
Step 7 of 7: Adenosylcobinamide-GDP ribazoletransferase, gene cobS (Geob_0540), UniProt B9LZU3, EC 2.7.8.26
  alpha-ribazole + adenosylcob(III)inamide-GDP = adenosylcob(III)alamin + GMP + H(+) [RHEA:16049]
  alpha-ribazole 5'-phosphate + adenosylcob(III)inamide-GDP = adenosylcob(III)alamin 5'-phosphate + GMP + H(+) [RHEA:23560]
  Cofactors: Mg(2+)
  Location: Cell inner membrane; Multi-pass membrane protein
  Function: Joins adenosylcobinamide-GDP and alpha-ribazole to generate adenosylcobalamin (Ado-cobalamin). Also synthesizes adenosylcobalamin 5'-phosphate from adenosylcobinamide-GDP and alpha-ribazole 5'-phosphate.
  Evidence for the pathway: by sequence model
